Serine-protein kinase ATM (gene ATM, UniProt Q13315, HMDBP01231, locus 11q22-q23); also called A-T mutated, Ataxia telangiectasia mutated

Organism: Homo sapiens
Type: enzyme
EC: 2.7.11.1
Location: Nucleus; Cytoplasmic vesicle
General function: Involved in binding
Specific function: Serine/threonine protein kinase which activates checkpoint signaling upon double strand breaks (DSBs), apoptosis and genotoxic stresses such as ionizing ultraviolet A light (UVA), thereby acting as a DNA damage sensor. Recognizes the substrate consensus sequence [ST]-Q. Phosphorylates 'Ser-139' of histone variant H2AX/H2AFX at double strand breaks (DSBs), thereby regulating DNA damage response mechanism. Also plays a role in pre-B cell allelic exclusion, a process leading to expression of a single immunoglobulin heavy chain allele to enforce clonality and monospecific recognition by the B-cell antigen receptor (BCR) expressed on individual B lymphocytes. After the introduction of DNA breaks by the RAG complex on one immunoglobulin allele, acts by mediating a repositioning of the second allele to pericentromeric heterochromatin, preventing accessibility to the RAG complex and recombination of the second allele. Also involved in signal transduction and cell cycle control. May function as a tumor suppressor. Necessary for activation of ABL1 and SAPK. Phosphorylates p53/TP53, FANCD2, NFKBIA, BRCA1, CTIP, nibrin (NBN), TERF1, RAD9 and DCLRE1C. May play a role in vesicle and/or protein transport. Could play a role in T-cell development, gonad and neurological function. Plays a role in replication-dependent histone mRNA degradation. Binds DNA ends
Domains: PI3_PI4_kinase (PF00454), FAT (PF02259), FATC (PF02260), TAN (PF11640)

Associated metabolites:
Adenosine triphosphate; ADP

Gene Ontology:
Function: catalytic activity; binding; transferase activity; transferase activity, transferring phosphorus-containing groups; phosphotransferase activity, alcohol group as acceptor

References:
PMID 15489334, PMID 18691976, PMID 19369195, PMID 15302935, PMID 17525332, PMID 16141325, PMID 16554811, PMID 17344846, PMID 8589678, PMID 9199932, PMID 8665503, PMID 9108147, PMID 8789452, PMID 7792600, PMID 8521392, PMID 8969240, PMID 9050866, PMID 9150358, PMID 8988033, PMID 9168117, PMID 9766667, PMID 9843217, PMID 9707615, PMID 9733514, PMID 9733515, PMID 10500142, PMID 10550055, PMID 10783165, PMID 10766245, PMID 10839545, PMID 10910365, PMID 10802669, PMID 11375976, PMID 11418864, PMID 12086603, PMID 12409306, PMID 12556884, PMID 15456891, PMID 15680327, PMID 15923642, PMID 16086026, PMID 16858402, PMID 17525732, PMID 17923702, PMID 18283122, PMID 18449195, PMID 20427287, PMID 8755918, PMID 8808599, PMID 8797579, PMID 9043869, PMID 8698354, PMID 8845835, PMID 9288106, PMID 9334731, PMID 9443866, PMID 9463314, PMID 9497252, PMID 9450874, PMID 9573030, PMID 9872980, PMID 9521587, PMID 9711876, PMID 9792409, PMID 9792410, PMID 9488043, PMID 10397742, PMID 9892178, PMID 10234507, PMID 10534763, PMID 9887333, PMID 10425038, PMID 10023947, PMID 10217116, PMID 10817650, PMID 10873394, PMID 10706620